Dioxins
Mus musculus, Comparative Toxicogenomics Database, MeSH D004147

Dioxins analog results in increased activity of protein:
- Ahr (PMID 28669845)

Interactions in context:
- AHR protein affects the susceptibility to Dioxins (PMID 21079739)
- AHR protein results in increased susceptibility to Dioxins (PMID 12107286)
